ep300b (ZFIN:ZDB-GENE-080403-15)
GO-CAM causal activity model. Organism: Danio rerio.

Annotated activities:
- ep300b acts causally upstream of or within heart looping [PMID 29409755]
- ep300b acts causally upstream of or within pectoral fin development [PMID 29409755]
- ep300b acts causally upstream of or within embryonic cranial skeleton morphogenesis [PMID 29409755]